Pcdha7-Pcdhgb2 complex
Organism: Mus musculus
Source: CORUM 5.0

Subunits:
Pcdha7
Pcdhgb2